oligomycin B
Homo sapiens, Comparative Toxicogenomics Database, MeSH C048335

Oligomycin B results in decreased activity of protein:
- KCNH2 (PMID 24052561)
